# Leu_leader regulon

Organism: Photorhabdus luminescens subsp. laumondii TTO1
Source: RegPrecise 3
Regulator type: RNA regulatory element
Size: 4 genes in 1 operons
Method: comparative genomics reconstruction; positions are relative to the first gene's start codon

Regulated operons:
- leuA-leuB-leuC-leuD. Element: TCGATATGATTCACT... at -194 (score 51.2). Genes: leuA (plu3673): 2-isopropylmalate synthase (EC 2.3.3.13); leuB (plu3674): 3-isopropylmalate dehydrogenase (EC 1.1.1.85); leuC (plu3675): 3-isopropylmalate dehydratase large subunit (EC 4.2.1.33); leuD (plu3676): 3-isopropylmalate dehydratase small subunit (EC 4.2.1.33).

Biological process: Branched-chain amino acid biosynthesis
Regulator family: RF00512
Regulog: Leu_leader - Enterobacteriales
